Type: synthetic organic

Targets:
δ receptor [OPRD1] (agonist; pKi 5.5; human; PMID 18492950)
κ receptor [OPRK1] (agonist; pKi 6.9; human; PMID 18492950)
μ receptor [OPRM1] (agonist; pKi 7.2; human; PMID 18492950)
NOP receptor [Oprl1] (agonist; pKi 8.9; mouse; PMID 18492950)
NOP receptor [Oprl1] (agonist; pKi 9.4; rat; PMID 18492950)
NOP receptor [OPRL1] (agonist; pEC50 7.9; human; PMID 18492950)
NOP receptor [OPRL1] (agonist, selective; pKi 9.5; human; PMID 18492950)

Ligand: SCH221510